Organism: Pseudomonas aeruginosa PAO1
Location: Cytoplasmic Membrane
General function: transmembrane transport

Protein: MuxA probable RND efflux membrane fusion protein precursor (muxA, PA2528); also called yegM